Automatic matches of the figure's words to Homo sapiens gene names (unchecked): PC, GC, CS

Caption: A simplified schematic diagram of the neural circuitry underlying eyeblink conditioning. The cerebellar anterior interpositus nucleus (AIN) and Purkinje cells (Pc) in the cerebellar cortex (CTX) receive convergent input from the conditioned stimulus (CS, green) and unconditioned stimulus (US, red) neural pathways. The pathways for different CSs include subcortical sensory nuclei (SN), basilar pontine nuclei (PN), mossy fiber (mf) projection to the AIN and cortical granule cells (Gc), and the parallel fiber (pf) projection to Purkinje cells. The US pathway includes the trigeminal nucleus (TN), dorsal accessory division of the inferior olive (IO), and the climbing fiber (cf) projection to the AIN and Pc. The output pathway for performance of the conditioned response (orange) includes the AIN projection to the red nucleus (RN) and its projection to facial motor nucleus (FN) which causes eyelid closure. The unconditioned response is elicited by activation of the TN, which then activates the FN. Feedback projections from the AIN to the PN, SN, and IO regulate CS and US input to facilitate acquisition and maintain plasticity within the cerebellum. Inhibitory synapses are depicted by a minus sign. All other synapses are excitatory.
Paper: Neural circuitry and plasticity mechanisms underlying delay eyeblink conditioning. John H. Freeman, et al. Learn Mem. 2011 Oct;18(10):666-677. PMC3861981, F5
Pathway figure: A simplified schematic diagram of the neural circuitry underlying eyeblink conditioning
